Automatic matches of the figure's words to Homo sapiens gene names (unchecked): TLR5, TLR4, TLR2, TLR6, TLR3, TLR9, TLR8, TLR7, MYD88, TOLLIP, TIRAP, IRAK4, TRAF6, TRAF3, TAB2, IRF7, IRF3, IRF5
Automatic matches of the figure's words to Mus musculus gene names (unchecked): Tlr5, Tlr4, Tlr2, Tlr6, Tlr3, Tlr9, Tlr8, Tlr7, Myd88, Tollip, Tirap, Irak4, Traf6, Traf3, Tab2, Irf7, Irf3, Irf5

Caption: The TLR signaling pathway genes. Redrawn following [], with modification to include TLR10. The direction of signal transduction is indicated by the arrows. TLRs 3, 7, 8, and 9 are included in the first pathway position category. The numbers on the left side represent the position of the pathway genes. Genes used in this study are shown in bold
Paper: Evolutionary patterns of Toll-like receptor signaling pathway genes in the Suidae. Kwame A. Darfour-Oduro, et al. BMC Evol Biol. 2016;16:33. PMC4748524, F1
Pathway figure: TLR signaling pathway genes
